Reaction: Novclobiocin 104 + 5-Methyl-pyrrole-2-carboxyl-[pcp] <-> Clorobiocin (SABIO-RK)